# 11-Hydroxysugiol
KEGG compound C21823

## Properties
Formula: C20H28O3
Exact mass: 316.2038
Mol weight: 316.43

## Reactions
11-Hydroxysugiol + [Reduced NADPH---hemoprotein reductase] + Oxygen <=> 11,20-Dihydroxysugiol + [Oxidized NADPH---hemoprotein reductase] + H2O (R11979, EC 1.14.14.67)
Sugiol + [Reduced NADPH---hemoprotein reductase] + Oxygen <=> 11-Hydroxysugiol + [Oxidized NADPH---hemoprotein reductase] + H2O (R11988, EC 1.14.14.60)
11-Hydroxyferruginol + 2 [Reduced NADPH---hemoprotein reductase] + 2 Oxygen <=> 11-Hydroxysugiol + 2 [Oxidized NADPH---hemoprotein reductase] + 3 H2O (R11990, EC 1.14.14.65)

## Pathways
Diterpenoid biosynthesis (map00904)
Biosynthesis of secondary metabolites (map01110)
